CPD-17767 (cpd36706) in ModelSEED biochemistry

formula C43H71O6PR, charge -1; SMILES *OP(=O)([O-])OC[C@H](COC/C=C(\C)CC/C=C(\C)CC/C=C(\C)CCC=C(C)C)OC/C=C(\C)CC/C=C(\C)CC/C=C(\C)CCC=C(C)C

Synonyms: a 2,3-bis-O-geranylgeranyl-sn-glycero-phospholipid; a 2,3-bis-O-(geranylgeranyl)-sn-glycerol 1-phospholipid

MetaCyc CPD-17767; ChEBI 138140

Formed in:
- 16 Oxidized-ferredoxins + CPD-17768 <=> 16 H+ + 16 Reduced-ferredoxins + CPD-17767 (rxn41139, EC 1.3.7.11)
- CPD-17768 + 8 oxidized 2[4Fe-4S]-[ferredoxin] <=> 16 H+ + CPD-17767 + 8 reduced 2[4Fe-4S]-[ferredoxin] (rxn53683)
- 8 Sulfur-Acceptors + CPD-17768 <=> 16 H+ + 8 Donor-H2 + CPD-17767 (rxn55671)